4 reactions in ModelSEED biochemistry, ordered through shared intermediates.

1. unnamed reaction (rxn45371): H2O + GTP + Taurine + Acceptor + METHYLENE-THF-GLU-N + tRNA-uridines <=> Phosphate + GDP + 2 H+ + Donor-H2 + tRNA-containing-5-taurinomethyluridine + DIHYDROFOLATE-GLU-N
2. unnamed reaction (rxn41889): ATP + C15812 + Donor-H2 + tRNA-containing-5-taurinomethyluridine <=> PPi + AMP + H+ + Acceptor + L-Cysteine-Desulfurases + tRNA-with-5-taurinomethyl-2-thiouridine. EC 2.8.1.14
3. IscS (rxn26037): L-Cysteine + L-Cysteine-Desulfurases <=> L-Alanine + H+ + Persulfurated-L-cysteine-desulfurases. EC 2.8.1.7
4. L-cysteine:[enzyme cysteine] sulfurtransferase (rxn42413): L-Cysteine + L-Cysteine-Desulfurases <=> L-Alanine + C15812

The MetaCyc pathway above is tRNA-uridine 2-thiolation (mammalian mitochondria).
Classes: Nucleic Acid Processing; Macromolecule Modification
Contains: L-alanine biosynthesis III